OXSR1
Rattus norvegicus, iPTMnet

Note: the organism is that of the substrates

Substrates (phosphorylation sites) (2):
- Slc12a5 (solute carrier family 12 member 5): T1030 (UniProt); T929 (UniProt); PMID 22544747
- Pak1 (p21 (RAC1) activated kinase 1): T84 (UniProt); PMID 14707132
